EC 1.2.5.3: aerobic carbon monoxide dehydrogenase

Reaction catalysed:
- CO + a quinone + H2O = a quinol + CO2
Other names: molybdoenzyme carbon monoxide dehydrogenase
Comments:
- This enzyme, found in carboxydotrophic bacteria, catalyzes the oxidation of CO to CO2 under aerobic conditions.
- The enzyme belongs to the xanthine oxidoreductase family.
- The CO2 that is produced is assimilated by the Calvin-Benson-Basham cycle, while the electrons are transferred to a quinone via the FAD site, and continue through the electron transfer chain to a dioxygen terminal acceptor. cf. EC 1.2.7.4.
Class: Oxidoreductases (EC 1.-.-.-) > Acting on the aldehyde or oxo group of donors (EC 1.2.-.-) > With a quinone or similar compound as acceptor (EC 1.2.5.-)
Rhea reactions: CO + a quinone + H2O = a quinol + CO2 (RHEA:48880)
Cofactors recorded on its proteins: Cu(+) (3), Mo-molybdopterin cytosine dinucleotide (3), FAD (3), [2Fe-2S] cluster (3)

Swiss-Prot proteins (9 in 3 organisms):
- Afipia carboxidovorans (strain ATCC 49405 / DSM 1227 / KCTC 32145 / OM5) (Oligotropha carboxidovorans): coxL (P19919), coxM (P19920), coxS (P19921)
- Afipia carboxydohydrogena (Pseudomonas carboxydohydrogena): cutL (P19916), cutM (P19917), cutS (P19918)
- Hydrogenophaga pseudoflava (Pseudomonas carboxydoflava): cutL (P19913), cutM (P19914), cutS (P19915)
